Curated chemical-gene interactions, Comparative Toxicogenomics Database
Organism: Homo sapiens

The compound results in decreased expression of protein:
- LDHA (PMID 3279722)

Effects on cell and tissue processes:
- the compound affects regulation of heart rate, in Heart (PMID 1577028, 8066937)

Compound: Fibrinolytic Agents (MeSH D005343)
